Reaction: acyl-[glycerolipid],ferrocytochrome b5:oxygen oxidoreductase [omega(9-4),omega(9-5) cis-dehydrogenating]
KEGG reaction R11645

## Equation
alpha-Linolenoyl-[glycerolipid] + 2 Ferrocytochrome b5 + Oxygen + 2 H+ <=> Coniferonoyl-[glycerolipid] + 2 Ferricytochrome b5 + 2 H2O

## Compounds
* H2O (C00001, H2O)
* Oxygen (C00007, O2)
* H+ (C00080, H)
* Ferricytochrome b5 (C00996)
* Ferrocytochrome b5 (C00999)
* alpha-Linolenoyl-[glycerolipid] (C21531, C18H29OR)
* Coniferonoyl-[glycerolipid] (C21532, C18H27OR)

## Substrate-product pairs
* alpha-Linolenoyl-[glycerolipid] / Coniferonoyl-[glycerolipid] (RC00917)

## Enzymes
* acyl-lipid omega-(9-4) desaturase (EC 1.14.19.12)
